Hspb1 (MGI:MGI:96240)
GO-CAM causal activity model. Organism: Mus musculus.

Annotated activities:
- Hspb1 acts causally upstream of or within negative regulation of apoptotic signaling pathway [direct assay: PMID 15731106]
Other statements:
- Hspb1 (located in Z disc) [direct assay: PMID 14627610]
- Hspb1 (located in contractile muscle fiber) [direct assay: PMID 14627610]
- Hspb1 (located in cytoplasm) [direct assay: PMID 25446099]
- Hspb1 (located in intracellular anatomical structure (part of central nervous system)) [direct assay: PMID 9122205]
- Hspb1 (located in nucleus) [direct assay: PMID 11774370]
- Hspb1 (located in plasma membrane) [direct assay: PMID 14627610]